SIRT1 modulates glucose metabolism through regulating cell secretion
The Regulatory Effect of SIRT1 on Extracellular Microenvironment Remodeling. Zhuo Wang, et al. Int J Biol Sci. 2021;17(1):89-96. PMC7757024, F1

SIRT1 modulates glucose metabolism through regulating cell secretion. (A) SIRT1 suppresses UCP2 expression to upregulate insulin secretion. (B) SIRT1 enhances insulin secretion through DDAH2/secretagogin pathway. (C) SIRT1 increases FABP4 secretion to regulate hepatic glucose production and glucose-stimulated insulin secretion. (D) SIRT1 inhibits PPARγ activity to downregulate Ero1-L α expression, and suppresses adiponectin secretion.

Possible Homo sapiens genes, matched automatically to the figure's text: FABP4, SIRT1, DDAH2, UCP2
Possible Mus musculus genes, matched automatically to the figure's text: Fabp4, Sirt1, Ddah2, Ucp2
